Left side:
- 2,4-dinitrophenyl-S-glutathione [S-(2,4-dinitrophenyl)glutathione(1−)] (inside): CHEBI:133977; formula C16H18N5O10S, charge -1; SMILES [NH3+][C@@H](CCC(=O)N[C@@H](CSc1ccc([N+](=O)[O-])cc1[N+](=O)[O-])C(=O)NCC(=O)[O-])C(=O)[O-]
- ATP [ATP(4−)]: CHEBI:30616; formula C10H12N5O13P3, charge -4; SMILES Nc1ncnc2c1ncn2[C@@H]1O[C@H](COP(=O)([O-])OP(=O)([O-])OP(=O)([O-])[O-])[C@@H](O)[C@H]1O
- H2O [water]: CHEBI:15377; formula H2O, charge 0; SMILES O
Right side:
- 2,4-dinitrophenyl-S-glutathione [S-(2,4-dinitrophenyl)glutathione(1−)] (outside): CHEBI:133977; formula C16H18N5O10S, charge -1; SMILES [NH3+][C@@H](CCC(=O)N[C@@H](CSc1ccc([N+](=O)[O-])cc1[N+](=O)[O-])C(=O)NCC(=O)[O-])C(=O)[O-]
- ADP [ADP(3−)]: CHEBI:456216; formula C10H12N5O10P2, charge -3; SMILES Nc1ncnc2c1ncn2[C@@H]1O[C@H](COP(=O)([O-])OP(=O)([O-])[O-])[C@@H](O)[C@H]1O
- phosphate [hydrogenphosphate]: CHEBI:43474; formula HO4P, charge -2; SMILES O=P([O-])([O-])O
- H(+) [hydron]: CHEBI:15378; formula H, charge 1; SMILES [H+]
Reaction SMILES (left to right): [NH3+][C@@H](CCC(=O)N[C@@H](CSC1=C([N+](=O)[O-])C=C([N+](=O)[O-])C=C1)C(=O)NCC(=O)[O-])C(=O)[O-].NC1=NC=NC2=C1N=CN2[C@@H]1O[C@H](COP(=O)([O-])OP(=O)([O-])OP(=O)([O-])[O-])[C@@H](O)[C@H]1O.[H]O[H]>>[NH3+][C@@H](CCC(=O)N[C@@H](CSC1=C([N+](=O)[O-])C=C([N+](=O)[O-])C=C1)C(=O)NCC(=O)[O-])C(=O)[O-].NC1=NC=NC2=C1N=CN2[C@@H]1O[C@H](COP(=O)([O-])OP(=O)([O-])[O-])[C@@H](O)[C@H]1O.O=P([O-])([O-])O.[H+]
Status: approved, transport across a membrane, chemically balanced.

Enzymes curated in Swiss-Prot (7 proteins, 6 organisms):
- Homo sapiens (Human): ABCC1, ATP-binding cassette sub-family C member 1 (P33527; physiological direction left-to-right; experimental; PMID:8640791); ABCC11, ATP-binding cassette sub-family C member 11 (Q96J66; physiological direction left-to-right; experimental; PMID:15537867)
- Bos taurus (Bovine): ABCC1, ATP-binding cassette sub-family C member 1 (Q8HXQ5; physiological direction left-to-right; by similarity)
- Canis lupus familiaris (Dog) (Canis familiaris): ABCC1, ATP-binding cassette sub-family C member 1 (Q6UR05; physiological direction left-to-right; by similarity)
- Macaca fascicularis (Crab-eating macaque) (Cynomolgus monkey): ABCC1, ATP-binding cassette sub-family C member 1 (Q864R9; physiological direction left-to-right; by similarity)
- Mus musculus (Mouse): Abcc1, ATP-binding cassette sub-family C member 1 (O35379; physiological direction left-to-right; by similarity)
- Rattus norvegicus (Rat): Abcc1, ATP-binding cassette sub-family C member 1 (Q8CG09; physiological direction left-to-right; by similarity)

Literature: PMID:12682043, PMID:15537867

These participants make up RHEA:61380: 2,4-dinitrophenyl-S-glutathione(in) + ATP + H2O = 2,4-dinitrophenyl-S-glutathione(out) + ADP + phosphate + H(+)
